Possible Homo sapiens genes, matched automatically to the figure's text: IGF1, MTOR, ADGRG1

Caption: Working model for GPR56 signaling in skeletal muscle. In response to mechanical overload, GPR56 signals through the Gα12/13 subunit to activate mTOR and downstream protein synthesis. GPR56 gain of function induces IGF-1 mRNA expression, which is dependent on a functional Gα12/13 subunit. Together, GPR56 signaling is a novel pathway linking mechanical loading to muscle anabolism.
Paper: New functions and signaling mechanisms for the class of adhesion G protein–coupled receptors. Ines Liebscher, et al. Ann N Y Acad Sci. ;1333(1):43-64. PMC4278406, F4
Pathway figure: Working model for GPR56 signaling in skeletal muscle
